YNK1 (SGD:S000001550)
Organism: Saccharomyces cerevisiae S288C
Type: Gene Ontology causal activity model

Annotated activities:
- YNK1 acts in DNA damage response [PMID 18983998]
- YNK1 has nucleoside diphosphate kinase activity [PMID 12472466]
Other statements:
- YNK1 (located in cytosol) [PMID 12472466]
- YNK1 (located in mitochondrial intermembrane space) [PMID 12472466]
- YNK1 (located in mitochondrion) [PMID 16823961]